MNXR199324: reaction in the MetaNetX namespace

Reaction: a [pABA synthase]-L-tyrosine + 2 a reduced two electron carrier + NH4(+) + 2 O2 = a [pABA synthase]-glycine + 4-aminobenzoate + 2 Acceptor + 3 H2O
Not balanced or not checked.
Compounds:
- a [pABA synthase]-L-tyrosine (MNXM1563195; metacycM:pABA-synthase-L-tyrosine), C9H9NO2*2, charge 0, SMILES [*]N[C@@H](CC1=CC=C(O)C=C1)C([*])=O
- a reduced two electron carrier (MNXM36; metacycM:Donor-H2), H4*, charge 0, SMILES [H][*]([H])([H])[H]
- NH4(+) (MNXM729302; chebi:28938), H4N, charge 1, SMILES [H][N+]([H])([H])[H]
- O2 (MNXM735438; chebi:15379), O2, charge 0, SMILES O=O
- a [pABA synthase]-glycine (MNXM1563196; metacycM:pABA-synthase-glycine), C2H3NO*2, charge 0, SMILES [*]NCC([*])=O
- 4-aminobenzoate (MNXM421; chebi:17836), C7H6NO2, charge -1, SMILES NC1=CC=C(C(=O)[O-])C=C1
- Acceptor (MNXM8975; keggC:C00028)
- H2O (WATER; mnx:WATER), H2O, charge 0, SMILES [H]O[H]
EC numbers: 1.3.3.M5

The same reaction in each source database:
- MetaCyc RXN-22468: a [pABA synthase]-L-tyrosine + 2 dioxygen + ammonium + 2 a reduced two electron carrier => a [pABA synthase]-glycine + 4-aminobenzoate + 3 H2O + 2 an oxidized electron carrier + 2 H+
